LEC1 (SGD:S000006301)
GO-CAM causal activity model. Organism: Saccharomyces cerevisiae S288C.

Annotated activities:
- LEC1 has no recorded biological process [no data found: GO_REF:0000015]
- LEC1 has phosphatidylinositol binding [direct assay: PMID 11557775]
Other statements:
- LEC1 (located in mitochondrion) [high throughput direct assay: PMID 14576278]